5-chloro-2-(3-(4-phenyl-3,6-dihydro-1(2H)-pyridinyl)propyl)-4(3H)-quinazolinone
Homo sapiens, Comparative Toxicogenomics Database, MeSH C498146

5-chloro-2-(3-(4-phenyl-3,6-dihydro-1(2H)-pyridinyl)propyl)-4(3H)-quinazolinone results in decreased activity of protein:
- PARP1 (PMID 15075382)
